mediator of RNA polymerase II transcription subunit 3
KEGG ortholog K15155
Symbol: MED3, HRS1, PGD1

Genes in model organisms
- Saccharomyces cerevisiae (budding yeast): PGD1
